Ligand: Otor
Organism: Mus musculus
Protein name: Otoraplin

Receptors in cell-cell communication lists:
Cdh19: listed by Cain 2020
Cdh7 (Cadherin-7): listed by Cain 2020